MEX3B (Homo sapiens): relations recorded in Comparative Toxicogenomics Database
Gene-to-gene relations here were derived automatically, often by joining two papers through a shared chemical. They need not mean that one gene acts on the other.

MEX3B has its expression controlled by NOG [PMID 27188386]; PICART1 [PMID 33656867]; TGFB1 [PMID 30165855]; THY1-AS1 [PMID 33656867].
MEX3B is affected by 17beta-estradiol [PMID 22574217, 30165855, 31614463]; 2,2',5,5'-tetrachlorobiphenyl [PMID 36804509]; 2-palmitoylglycerol [PMID 37199045]; CGP 52608 [PMID 28238834]; Licochalcone B [PMID 33647349]; N(alpha)-methyl-L-tryptophan [PMID 31054353]; N-Nitrosopyrrolidine [PMID 32234424]; Resveratrol [PMID 23557933]; aflatoxin B1 [PMID 22100608]; all-trans-retinoic acid [PMID 23724009, 23830798]; azoxystrobin [PMID 33512557]; benzo[a]pyrene [PMID 32234424]; bis(2-ethylhexyl) phthalate [PMID 31163220]; bisphenol A [PMID 31601247]; cisplatin [PMID 27594783]; copper(II) sulfate [PMID 19549813]; diazinon [PMID 22964155]; dorsomorphin [PMID 27188386]; doxorubicin [PMID 29803840]; endosulfan [PMID 26615145]; entinostat [PMID 26272509, 27188386]; formaldehyde [PMID 23416264, 23649840]; kojic acid [PMID 16595896]; leflunomide [PMID 28988120]; lithium chloride [PMID 23527032].
MEX3B is affected by melphalan [PMID 22363485]; methyl methanesulfonate [PMID 23649840]; methylmercury chloride [PMID 26272509, 27188386]; paracetamol [PMID 29067470, 33387578]; phenobarbital [PMID 19159669]; phenylmercury acetate [PMID 26272509, 27188386]; picoxystrobin [PMID 33512557]; ribonucleotide; sodium arsenite [PMID 21457566, 29361514]; temozolomide [PMID 31758290]; titanium dioxide [PMID 34973136]; trichostatin A [PMID 24935251, 26272509, 27188386]; urethane [PMID 28818685]; valproic acid [PMID 23179753, 24383497, 24935251, 25979313, 26272509, 27188386].
MEX3B is in a complex with RORA.